Organism: Mus musculus
Source: miRTarBase
Content: experimentally tested microRNA to target interactions; genes are those of the organism named

Weak evidence from HITS-CLIP聽, PMID 24038734 (3):
P2ry1, Ptpn3, Atp9a

microRNA: hsa-miR-4801
